Pathway figure: Main pathways for the biosynthesis of benzylisoquinoline alkaloids (BIAs)
Paper: Green Routes for the Production of Enantiopure Benzylisoquinoline Alkaloids. Francesca Ghirga, et al. Int J Mol Sci. 2017 Nov;18(11):2464. PMC5713430, S7

Caption: Main pathways for the biosynthesis of benzylisoquinoline alkaloids (BIAs). Light blue: pathway leading from Tyrosine to (S)-Scoulerine; green line: pathway leading from (S)-Coclaurine to Papaverine; blue line: pathway leading from (S)-Reticuline to Morphine; purple line: pathway leading from (S)-Scoulerine to Sanguinarine; brown line: pathway leading from (S)-Scoulerine to Noscapine; red line: pathway leading from (S)-Canadine to Berberine. The end-products of the metabolic pathways are in full color squares. The enzymes catalyzing each reaction step are reported in correspondence of the reaction arrow.
